MIBiG BGC0002844: burkholdine Bk1215

Organism: Bukrholderia  catarinensis 89 (NCBI taxon 1108140)
Biosynthetic class: NRPS, Type I; PKS, Type I
Locus: MDEQ00000000.2, positions 4119-84195. Evidence linking the locus to the compound: In vitro expression [doi:10.1093/jambio/lxae040]
Annotation: completeness complete, quality high, entry retired (validation failed).

Compounds
burkholdine Bk1215: also called burkholdine 1215, Burkholdine BK-1215, burkholdine (BK)-1215; C52H85N11O22, 1216.0000 Da; class Lipopeptide; moieties glycosylated lipopeptides; SMILES CCCCCCCCCCCC(C(C(CC1CC(=O)NC(C(=O)NC(C(=O)NC(C(=O)NCC(=O)NC(C(=O)NC(C(=O)NC(C(=O)N1)C(C(=O)N)O)CO)CC(=O)N)CCN)C(C2=CC=C(C=C2)O)O)CO)O)O)OC3C(C(C(CO3)O)O)O; bioactivity: antifungal at 0.15 µg/mL; structure evidence: NMR [doi:10.1093/jambio/lxae040]; database ids pubchem:71454652

In addition to burkholdine BK1215 (m/z 1216), the BGC (4119–84195 nt) of B. catarinensis 89T has the capability to synthesise other burkholdine analogues (m/z 1188, 1244, and 1272).

References: doi:10.1093/jambio/lxae040, doi:10.1021/np300108u